Pyruvate metabolism /// Reductive carboxylate cycle (CO2 fixation) in an organism that the file does not name
Subsystem of OptFlux repository model iCM925, a genome-scale metabolic model of an organism that the file does not name. It holds 1 reaction and 4 genes.

reaction | equation | compartment | EC | gene rule | PMID
PPS: Phosphoenolpyruvate synthase | atp + h2o + pyr → amp + 2 h + pep + pi | cytoplasm | 2.7.9.2 | Cbei_2066 or Cbei_3516 or Cbei_3859 or Cbei_3862 | -